Peptidoglycan biosynthesis in Neisseria meningitidis serogroup A / serotype 4A (strain DSM 15465 / Z2491)

Class: Cell wall biogenesis

Member: D-alanine--D-alanine ligase, gene ddl (NMA2060), UniProt Q9JSZ9, EC 6.3.2.4
  2 D-alanine + ATP = D-alanyl-D-alanine + ADP + phosphate + H(+) [RHEA:11224]
  Cofactors: Mg(2+), Mn(2+)
  Location: Cytoplasm
  Evidence for the pathway: by sequence model
Member: Phospho-N-acetylmuramoyl-pentapeptide-transferase, gene mraY (NMA2066), UniProt Q9JSZ3, EC 2.7.8.13
  UDP-N-acetyl-alpha-D-muramoyl-L-alanyl-gamma-D-glutamyl-meso-2,6-diaminopimeloyl-D-alanyl-D-alanine + di-trans,octa-cis-undecaprenyl phosphate = di-trans,octa-cis-undecaprenyl diphospho-N-acetyl-alpha-D-muramoyl-L-alanyl-D-glutamyl-meso-2,6-diaminopimeloyl-D-alanyl-D-alanine + UMP [RHEA:28386]
  Cofactors: Mg(2+)
  Location: Cell inner membrane; Multi-pass membrane protein
  Function: Catalyzes the initial step of the lipid cycle reactions in the biosynthesis of the cell wall peptidoglycan: transfers peptidoglycan precursor phospho-MurNAc-pentapeptide from UDP-MurNAc-pentapeptide onto the lipid carrier undecaprenyl phosphate, yielding undecaprenyl-pyrophosphoryl-MurNAc-pentapeptide, known as lipid I.
  Evidence for the pathway: by sequence model
Member: Penicillin-binding protein 1A, gene mrcA (NMA0655), UniProt P0A0Z5, EC 2.4.99.28, 3.4.16.4
  [GlcNAc-(1->4)-Mur2Ac(oyl-L-Ala-gamma-D-Glu-L-Lys-D-Ala-D-Ala)](n)-di-trans,octa-cis-undecaprenyl diphosphate + beta-D-GlcNAc-(1->4)-Mur2Ac(oyl-L-Ala-gamma-D-Glu-L-Lys-D-Ala-D-Ala)-di-trans,octa-cis-undecaprenyl diphosphate = [GlcNAc-(1->4)-Mur2Ac(oyl-L-Ala-gamma-D-Glu-L-Lys-D-Ala-D-Ala)](n+1)-di-trans,octa-cis-undecaprenyl diphosphate + di-trans,octa-cis-undecaprenyl diphosphate + H(+) [RHEA:23708]
  Preferential cleavage: (Ac)2-L-Lys-D-Ala-|-D-Ala. Also transpeptidation of peptidyl-alanyl moieties that are N-acyl substituents of D-alanine.
  Location: Cell inner membrane; Single-pass type II membrane protein
Member: Biosynthetic peptidoglycan transglycosylase, gene mtgA (NMA2130), UniProt P0A0Z3, EC 2.4.99.28
  [GlcNAc-(1->4)-Mur2Ac(oyl-L-Ala-gamma-D-Glu-L-Lys-D-Ala-D-Ala)](n)-di-trans,octa-cis-undecaprenyl diphosphate + beta-D-GlcNAc-(1->4)-Mur2Ac(oyl-L-Ala-gamma-D-Glu-L-Lys-D-Ala-D-Ala)-di-trans,octa-cis-undecaprenyl diphosphate = [GlcNAc-(1->4)-Mur2Ac(oyl-L-Ala-gamma-D-Glu-L-Lys-D-Ala-D-Ala)](n+1)-di-trans,octa-cis-undecaprenyl diphosphate + di-trans,octa-cis-undecaprenyl diphosphate + H(+) [RHEA:23708]
  Location: Cell inner membrane; Single-pass membrane protein
  Function: Peptidoglycan polymerase that catalyzes glycan chain elongation from lipid-linked precursors.
  Evidence for the pathway: by sequence model
Member: UDP-N-acetylglucosamine 1-carboxyvinyltransferase, gene murA (NMA0258), UniProt Q9JWS7, EC 2.5.1.7
  phosphoenolpyruvate + UDP-N-acetyl-alpha-D-glucosamine = UDP-N-acetyl-3-O-(1-carboxyvinyl)-alpha-D-glucosamine + phosphate [RHEA:18681]
  Location: Cytoplasm
  Evidence for the pathway: by sequence model
Member: UDP-N-acetylenolpyruvoylglucosamine reductase, gene murB (NMA1021), UniProt Q9JV28, EC 1.3.1.98
  UDP-N-acetyl-alpha-D-muramate + NADP(+) = UDP-N-acetyl-3-O-(1-carboxyvinyl)-alpha-D-glucosamine + NADPH + H(+) [RHEA:12248]
  Cofactors: FAD
  Location: Cytoplasm
  Function: Cell wall formation.
  Evidence for the pathway: by sequence model
Member: UDP-N-acetylmuramate--L-alanine ligase, gene murC (NMA2061), UniProt Q9JSZ8, EC 6.3.2.8
  UDP-N-acetyl-alpha-D-muramate + L-alanine + ATP = UDP-N-acetyl-alpha-D-muramoyl-L-alanine + ADP + phosphate + H(+) [RHEA:23372]
  Location: Cytoplasm
  Evidence for the pathway: by sequence model
Member: UDP-N-acetylmuramoylalanine--D-glutamate ligase, gene murD (NMA2064), UniProt Q9JSZ5, EC 6.3.2.9
  UDP-N-acetyl-alpha-D-muramoyl-L-alanine + D-glutamate + ATP = UDP-N-acetyl-alpha-D-muramoyl-L-alanyl-D-glutamate + ADP + phosphate + H(+) [RHEA:16429]
  Location: Cytoplasm
  Evidence for the pathway: by sequence model
Member: UDP-N-acetylmuramoyl-L-alanyl-D-glutamate--2,6-diaminopimelate ligase, gene murE (NMA2071), UniProt Q9JSZ0, EC 6.3.2.13
  UDP-N-acetyl-alpha-D-muramoyl-L-alanyl-D-glutamate + meso-2,6-diaminopimelate + ATP = UDP-N-acetyl-alpha-D-muramoyl-L-alanyl-gamma-D-glutamyl-meso-2,6-diaminopimelate + ADP + phosphate + H(+) [RHEA:23676]
  Cofactors: Mg(2+)
  Location: Cytoplasm
  Function: Catalyzes the addition of meso-diaminopimelic acid to the nucleotide precursor UDP-N-acetylmuramoyl-L-alanyl-D-glutamate (UMAG) in the biosynthesis of bacterial cell-wall peptidoglycan.
  Evidence for the pathway: by sequence model
Member: UDP-N-acetylglucosamine--N-acetylmuramyl-(pentapeptide) pyrophosphoryl-undecaprenol N-acetylglucosamine transferase, gene murG (NMA2062), UniProt Q9JSZ7, EC 2.4.1.227
  di-trans,octa-cis-undecaprenyl diphospho-N-acetyl-alpha-D-muramoyl-L-alanyl-D-glutamyl-meso-2,6-diaminopimeloyl-D-alanyl-D-alanine + UDP-N-acetyl-alpha-D-glucosamine = di-trans,octa-cis-undecaprenyl diphospho-[N-acetyl-alpha-D-glucosaminyl-(1->4)]-N-acetyl-alpha-D-muramoyl-L-alanyl-D-glutamyl-meso-2,6-diaminopimeloyl-D-alanyl-D-alanine + UDP + H(+) [RHEA:31227]
  Location: Cell inner membrane; Peripheral membrane protein; Cytoplasmic side
  Function: Cell wall formation. Catalyzes the transfer of a GlcNAc subunit on undecaprenyl-pyrophosphoryl-MurNAc-pentapeptide (lipid intermediate I) to form undecaprenyl-pyrophosphoryl-MurNAc-(pentapeptide)GlcNAc (lipid intermediate II).
  Evidence for the pathway: by sequence model
Member: Glutamate racemase, gene murI (NMA2026), UniProt P0A0Q9, EC 5.1.1.3
  L-glutamate = D-glutamate [RHEA:12813]
  Evidence for the pathway: by sequence model
Member: Probable peptidoglycan D,D-transpeptidase PenA, gene penA (NMA2072), UniProt P0A0U8, EC 3.4.16.4
  Preferential cleavage: (Ac)2-L-Lys-D-Ala-|-D-Ala. Also transpeptidation of peptidyl-alanyl moieties that are N-acyl substituents of D-alanine.
  Location: Cell inner membrane; Single-pass membrane protein
  Function: Catalyzes cross-linking of the peptidoglycan cell wall at the division septum.
  Evidence for the pathway: by sequence model
